Pathway: gluconeogenesis
Organism: Shewanella oneidensis (strain ATCC 700550 / JCM 31522 / CIP 106686 / LMG 19005 / NCIMB 14063 / MR-1)

Class: Carbohydrate biosynthesis

Member: Fructose-1,6-bisphosphatase class 1, gene fbp (SO_3991), UniProt Q8EAB6, EC 3.1.3.11
  beta-D-fructose 1,6-bisphosphate + H2O = beta-D-fructose 6-phosphate + phosphate [RHEA:11064]
  Cofactors: Mg(2+)
  Location: Cytoplasm
  Evidence for the pathway: by sequence model
Member: Phosphoenolpyruvate carboxykinase (ATP), gene pckA (SO_0162), UniProt Q8EKD3, EC 4.1.1.49
  oxaloacetate + ATP = phosphoenolpyruvate + ADP + CO2 [RHEA:18617]
  Cofactors: Mn(2+)
  Location: Cytoplasm
  Function: Involved in the gluconeogenesis. Catalyzes the conversion of oxaloacetate (OAA) to phosphoenolpyruvate (PEP) through direct phosphoryl transfer between the nucleoside triphosphate and OAA.
  Evidence for the pathway: by sequence model
Member: Glucose-6-phosphate isomerase, gene pgi (SO_3547), UniProt Q8EBH1, EC 5.3.1.9
  alpha-D-glucose 6-phosphate = beta-D-fructose 6-phosphate [RHEA:11816]
  Location: Cytoplasm
  Evidence for the pathway: by sequence model
Member: Triosephosphate isomerase, gene tpiA (SO_1200), UniProt Q8EHL9, EC 5.3.1.1
  D-glyceraldehyde 3-phosphate = dihydroxyacetone phosphate [RHEA:18585]
  Location: Cytoplasm
  Evidence for the pathway: by sequence model
